Reaction: diacetyl (MNXM1467) [side 1] = diacetyl (MNXM1467) [side 2]
Mass and charge balanced. Transport between compartments.
Compounds:
- diacetyl (MNXM1467; chebi:16583), C4H6O2, charge 0, SMILES CC(=O)C(C)=O

The same reaction in each source database:
- BiGG: Diacetyl C4H6O2 [extracellular] = Diacetyl C4H6O2 [cytosol]
- BiGG: Diacetyl C4H6O2 [model boundary] = Diacetyl C4H6O2 [extracellular]
- ModelSEED: DTYL [inside] = DTYL [outside]
- VMH: Diacetyl [extracellular] => Diacetyl [periplasm]

Names: Diacetyl diffusion; Diacetyl exchange; rll_532

Source identifiers: BiGG DIACTt, BiGG EX_diact_e, ModelSEED rxn11325, VMH DIACTtex
MetaNetX MNXR136617
